Organism: Homo sapiens
Source: UniProt location, location

Members (10):
- ACP2, EPDR1, FASLG, NEU1, NSG1, NSG2, PDGFRB, PLBD2, PLD3, RNASET2

Category: Lysosome lumen